Organism: Arabidopsis thaliana
Source: AraCyc 15.0

Reactions in order:
1. oxaloacetate [out] => oxaloacetate [in] (location: mitochondrial lumen to cytosol)
   no enzyme is linked to this step in the database
   follows step 3
2. (S)-malate [in] => (S)-malate [out] (location: mitochondrial lumen to cytosol)
   no enzyme is linked to this step in the database
   follows step 3
3. (S)-malate + NAD+ <=> H+ + oxaloacetate + NADH (EC 1.1.1.37)
   enzyme: malate dehydrogenase, encoded by PMDH2 (AT5G09660.4), PMDH1 (AT2G22780.1); located in peroxisome; evidence: computational
   enzyme: malate dehydrogenase, encoded by c-NAD-MDH1 (AT1G04410.1), c-NAD-MDH3 (AT5G56720.1), c-NAD-MDH2 (AT5G43330.1), AT3G53910.1; evidence: computational
   enzyme: malate dehydrogenase, encoded by PMDH1 (AT2G22780.1); located in peroxisome; evidence: computational, experimental, PMID 17376163
   enzyme: malate dehydrogenase (NAD), gene not recorded; evidence: experimental, PMID 9774405. Note: A NAD-MDH activity was detected in chloroplasts purified from either spinach or Arabidopsis [PMID 9774405]. The enzyme activity was not regulated by redox, i.e. incubation with dithiothreitol.
   enzyme: malate dehydrogenase (NAD), encoded by pNAD-MDH (AT3G47520.1); located in chloroplast; evidence: experimental, PMID 9774405. Note: A NAD-MDH activity was detected in chloroplasts purified from either spinach or Arabidopsis [PMID 9774405]. The enzyme activity was not regulated by redox, i.e. incubation with dithiothreitol. A cDNA clone of the Arabidopsis enzyme was isolated.
   enzyme: malate dehydrogenase, encoded by mMDH1 (AT1G53240.1), mMDH2 (AT3G15020.1); located in mitochondrion; evidence: computational
   enzyme: malate dehydrogenase, encoded by mMDH1 (AT1G53240.1); located in mitochondrion; evidence: experimental, PMID 9774405, 20876337
   enzyme: malate dehydrogenase, encoded by cyMDH; Km oxaloacetate 3230 µM, NADH 390 µM; kcat oxaloacetate 2027 /s; evidence: experimental, PMID 15388227. Note: A cDNA of a wheat cytosolic malate dehydrogenase was isolated and expressed in E.coli. The recombinant enzyme was then purified and characterized. The calculated Kcat/Km indicated that the forward reaction (malate oxidation, OAA synthesis) in the cytosol is very low, about 28-fold lower than the reverse reaction (OAA reduction, malate synthesis) [PMID 15388227].  The enzyme activity was NAD+/NADH-specific. No detected activity was observed when either NADP+ or NADPH was added [PMID 15388227].
   enzyme: AT2G22780.1, encoded by PMDH1 (AT2G22780.1); located in peroxisome; evidence: computational
   enzyme: malate dehydrogenase, encoded by mMDH2 (AT3G15020.1); located in mitochondrion; evidence: computational, experimental, PMID 20876337
   enzyme: malate dehydrogenase, encoded by pNAD-MDH (AT3G47520.1); located in chloroplast; evidence: computational, experimental, PMID 9774405
   enzyme: malate dehydrogenase, encoded by PMDH2 (AT5G09660.4); located in peroxisome; evidence: experimental, PMID 17376163, 9774405
   enzyme: malate dehydrogenase, gene not recorded; evidence: experimental, PMID 11773530. Note: When adding malate into purified wheat mitochondria, an efflux of oxaloacetate was observed indicating of malate oxidation by a mitochondrial MDH [PMID 11773530].
   enzyme: malate dehydrogenase (NAD), encoded by cMDH; Km oxaloacetate 421 µM, NADH 37 µM, NAD+ 363 µM, (S)-malate 3710 µM; evidence: experimental, PMID 9721676. Note: Little information on plant cytosolic MDH is known. cDNA of a cytosolic MDH was isolated from alfafa. The cDNA was expressed in E. coli and the recombinant protein purified and assayed [PMID 9721676]. The enzyme specificity constant (Kcat/Km) was calculated for the forward and reverse reactions and indicated a 5-fold higher specificity for malate synthesis. This is different from the wheat cytosolic MDH which was indicated to have a 28-fold higher specificity for malate synthesis [PMID 15388227].
   enzyme: AT3G47520.1, encoded by pNAD-MDH (AT3G47520.1); located in chloroplast; evidence: computational
   enzyme: AT5G09660.4, encoded by PMDH2 (AT5G09660.4); located in peroxisome; evidence: computational
   enzyme: AT3G53910.1, encoded by AT3G53910.1; evidence: computational
   enzyme: malate dehydrogenase, encoded by pNAD-MDH (AT3G47520.1); located in chloroplast; evidence: computational
   follows step 1

Genes (11): PMDH2, c-NAD-MDH1, PMDH1, c-NAD-MDH3, MDH, mMDH1, cyMDH, c-NAD-MDH2, mMDH2, AT3G53910, cMDH

The pathway described above is: malate-oxaloacetate shuttle I

Identifier: PWY-7047
Pathway class: Malate-oxaloacetate Shuttle
Evidence: experimental
References: PMID 14671011

Summary:
Several shuttles exit in cells to transfer and balance reducing equivalents, NAD(P)/NAD(P)H, between different subcellular locations where the reducing equivalents are necessary for different metabolism to continue. Such shuttles include the G3P suttle, the malate/aspartate shuttle, and the malate/oxaloacetate shuttle (depicted here). 

This pathway transports reducing equivalent (NAD/NADH) between the cytosol and the mitochondrion, and involves a cytosolic malate dehydrogenase (MDH) [PMID 15388227], an oxaloacetate/malate antiporter in the mitochondrial membrane [PMID 14671011], and a mitochondrial MDH [PMID 11773530]. In the cytosol, oxaloacetate is reduced to malate by electrons from NADH. Malate is then transported into the mitochondrial matrix via an oxaloacetate/malate antiporter. Inside the mitochondrion, malate is oxidized by NAD+ back to oxaloacetate forming NADH. Oxaloacetate is transported back to the cytosol by the oxaloacetate/malate antiporter. In this way, NADH is transferred from cytosol into mitochondria.

The existing of such a shuttle has been reported in wheat and potato [PMID 14671011]. It was shown that in the wheat or potato mitochondria, at low physiological NADH concentrations, the malate/oxaloacetate shuttle operated at a high efficiency, with a rate limited by the oxaloacetate/malate antiporter, whereas the presence of either malate/aspartate or G3P shuttle was not observed.
